Organism: Pyrobaculum aerophilum (strain ATCC 51768 / DSM 7523 / JCM 9630 / CIP 104966 / NBRC 100827 / IM2)

Sub-pathway: glycine from L-serine
Step 1 of 1: Serine hydroxymethyltransferase, gene glyA (PAE0798), UniProt Q8ZYF9, EC 2.1.2.-
  Cofactors: pyridoxal 5'-phosphate
  Location: Cytoplasm
  Function: Catalyzes the reversible interconversion of serine and glycine with a modified folate serving as the one-carbon carrier. Also exhibits a pteridine-independent aldolase activity toward beta-hydroxyamino acids, producing glycine and aldehydes, via a retro-aldol mechanism.
  Evidence for the pathway: by sequence model

Pathway: glycine biosynthesis (amino-acid biosynthesis) in Pyrobaculum aerophilum (strain ATCC 51768 / DSM 7523 / JCM 9630 / CIP 104966 / NBRC 100827 / IM2).
